Inmt (MGI:MGI:102963)
Organism: Mus musculus
Type: Gene Ontology causal activity model

Annotated activities:
- Inmt has thioether S-methyltransferase activity [direct assay: PMID 3350800]
Other statements:
- Inmt (located in cytosol) [direct assay: PMID 3350800]